Pathway figure: Main STAT3 signal transduction pathways in breast cancer
Paper: STAT3: Key targets of growth-promoting receptor positive breast cancer. Rui-yuan Jiang, et al. Cancer Cell Int. 2024;24(NA). PMC11520424, F2
Automatic matches of the figure's words to Homo sapiens gene names (unchecked): EGF, SOCS3, STAT3, ERAS, MTOR, EGFR, SRC, TF, PIM1, CNTFR, OSMR, LIFR, IL7R, IL21R, GHR, PTPRD, PTPRC, PTPRT, DUSP2, TRIM28, PIAS3

Caption: Main STAT3 signal transduction pathways in breast cancer. STAT3 is an essential regulatory protein in breast cancer. A IL-6 (EGFR)/STAT3 signaling regulates breast cancer proliferation, invasion, anti-apoptosis, and other malignant biological behaviors. The occurrence of these phenotypes depends on the overactivation of STAT3. B The effects of different upstream receptors on the activation of the STAT3 signaling pathway and the regulation of STAT3 by other proteins in different cellular localizations
